C1c-C1d:*-O1a:C1a+C1a+C5a-C1a+C1a+C1c; C5a-C1c:*-*:C1c+C6a+O5a-C1d+C6a+O1a
KEGG reaction class RC00468 (atom-type changes at the reaction centre, the different atoms and the matched atoms)

## Substrate-product pairs
3-Methyl-2-oxobutanoic acid / 2,3-Dihydroxy-3-methylbutanoate
3-Methyl-2-oxobutanoic acid / (R)-2,3-Dihydroxy-3-methylbutanoate

## Reactions
2,3-Dihydroxy-3-methylbutanoate <=> 3-Methyl-2-oxobutanoic acid + H2O (R01209)
(R)-2,3-Dihydroxy-3-methylbutanoate <=> 3-Methyl-2-oxobutanoic acid + H2O (R04441)

## Pathways
Valine, leucine and isoleucine biosynthesis (rn00290)
Pantothenate and CoA biosynthesis (rn00770)
Metabolic pathways (rn01100)
Biosynthesis of secondary metabolites (rn01110)
2-Oxocarboxylic acid metabolism (rn01210)
Biosynthesis of amino acids (rn01230)

## Orthologs
dihydroxy-acid dehydratase [EC:4.2.1.9] (K01687)
